SIRT1 homotrimer complex (NAD-dependent protein deacetylase sirtuin-1, SIRT1, UniProt Q96EB6)

Organism: Homo sapiens
EC: 3.5.1.-

Function:
NAD-dependent protein deacetylase that links transcriptional regulation directly to intracellular energetics and participates in the coordination of several separated cellular functions such as cell cycle, response to DNA damage, metobolism, apoptosis and autophagy. Can modulate chromatin function through deacetylation of histones and can promote alterations in the methylation of histones and DNA, leading to transcriptional repression. Deacetylates a broad range of transcription factors and coregulators, thereby regulating target gene expression positively and negatively. Serves as a sensor of the cytosolic ratio of NAD(+)/NADH which is altered by glucose deprivation and metabolic changes associated with caloric restriction. Is essential in skeletal muscle cell differentiation and in response to low nutrients mediates the inhibitory effect on skeletal myoblast differentiation which also involves 5'-AMP-activated protein kinase (AMPK) and nicotinamide phosphoribosyltransferase (NAMPT). Component of the eNoSC (energy-dependent nucleolar silencing) complex, a complex that mediates silencing of rDNA in response to intracellular energy status and acts by recruiting histone-modifying enzymes. The eNoSC complex is able to sense the energy status of cell: upon glucose starvation, elevation of NAD(+)/NADP(+) ratio activates SIRT1, leading to histone H3 deacetylation followed by dimethylation of H3 at 'Lys-9' (H3K9me2) by SUV39H1 and the formation of silent chromatin in the rDNA locus. Deacetylates 'Lys-266' of SUV39H1, leading to its activation. Inhibits skeletal muscle differentiation by deacetylating PCAF and MYOD1. Deacetylates H2A and 'Lys-26' of HIST1H1E. Deacetylates 'Lys-16' of histone H4 (in vitro). Involved in NR0B2/SHP corepression function through chromatin remodeling: Recruited to LRH1 target gene promoters by NR0B2/SHP thereby stimulating histone H3 and H4 deacetylation leading to transcriptional repression. Proposed to contribute to genomic integrity via positive regulation of telomere length; however, reports on localization to pericentromeric heterochromatin are conflicting. Proposed to play a role in constitutive heterochromatin (CH) formation and/or maintenance through regulation of the available pool of nuclear SUV39H1. Upon oxidative/metabolic stress decreases SUV39H1 degradation by inhibiting SUV39H1 polyubiquitination by MDM2. This increase in SUV39H1 levels enhances SUV39H1 turnover in CH, which in turn seems to accelerate renewal of the heterochromatin which correlates with greater genomic integrity during stress response. Deacetylates 'Lys-382' of p53/TP53 and impairs its ability to induce transcription-dependent proapoptotic program and modulate cell senescence. Deacetylates TAF1B and thereby represses rDNA transcription by the RNA polymerase I. Deacetylates MYC, promotes the association of MYC with MAX and decreases MYC stability leading to compromised transformational capability. Deacetylates FOXO3 in response to oxidative stress thereby increasing its ability to induce cell cycle arrest and resistance to oxidative stress but inhibiting FOXO3-mediated induction of apoptosis transcriptional activity; also leading to FOXO3 ubiquitination and protesomal degradation. Appears to have a similar effect on MLLT7/FOXO4 in regulation of transcriptional activity and apoptosis. Deacetylates DNMT1; thereby impairs DNMT1 methyltransferase-independent transcription repressor activity, modulates DNMT1 cell cycle regulatory function and DNMT1-mediated gene silencing. Deacetylates RELA/NF-kappa-B p65 thereby inhibiting its transactivating potential and augments apoptosis in response to TNF-alpha. Deacetylates HIF1A, KAT5/TIP60, RB1 and HIC1. Deacetylates FOXO1 resulting in its nuclear retention and enhancement of its transcriptional activity leading to increased gluconeogenesis in liver. Inhibits E2F1 transcriptional activity and apoptotic function, possibly by deacetylation. Involved in HES1- and HEY2-mediated transcriptional repression. In cooperation with MYCN seems to be involved in transcriptional repression of DUSP6/MAPK3 leading to MYCN stabilization by phosphorylation at 'Ser-62'. Deacetylates MEF2D. Required for antagonist-mediated transcription suppression of AR-dependent genes which may be linked to local deacetylation of histone H3. Represses HNF1A-mediated transcription. Required for the repression of ESRRG by CREBZF. Modulates AP-1 transcription factor activity. Deacetylates NR1H3 AND NR1H2 and deacetylation of NR1H3 at 'Lys-434' positively regulates transcription of NR1H3:RXR target genes, promotes NR1H3 proteosomal degradation and results in cholesterol efflux; a promoter clearing mechanism after reach round of transcription is proposed. Involved in lipid metabolism. Implicated in regulation of adipogenesis and fat mobilization in white adipocytes by repression of PPARG which probably involves association with NCOR1 and SMRT/NCOR2. Deacetylates ACSS2 leading to its activation, and HMGCS1. Involved in liver and muscle metabolism. Through deacteylation and activation of PPARGC1A is required to activate fatty acid oxidation in skeletel muscle under low-glucose conditions and is involved in glucose homeostasis. Involved in regulation of PPARA and fatty acid beta-oxidation in liver. Involved in positive regulation of insulin secretion in pancreatic beta cells in response to glucose; the function seems to imply transcriptional repression of UCP2. Proposed to deacetylate IRS2 thereby facilitating its insuline-induced tyrosine phosphorylation. Deacetylates SREBF1 isoform SREBP-1C thereby decreasing its stability and transactivation in lipogenic gene expression. Involved in DNA damage response by repressing genes which are involved in DNA repair, such as XPC and TP73, deacetylating XRCC6/Ku70, and faciliting recruitment of additional factors to sites of damaged DNA, such as SIRT1-deacetylated NBN can recruit ATM to initiate DNA repair and SIRT1-deacetylated XPA interacts with RPA2. Also involved in DNA repair of DNA double-strand breaks by homologous recombination and specifically single-strand annealing independently of XRCC6/Ku70 and NBN. Transcriptional suppression of XPC probably involves an E2F4:RBL2 suppressor complex and protein kinase B (AKT) signaling. Transcriptional suppression of TP73 probably involves E2F4 and PCAF. Deacetylates WRN thereby regulating its helicase and exonuclease activities and regulates WRN nuclear translocation in response to DNA damage. Deacetylates APEX1 at 'Lys-6' and 'Lys-7' and stimulates cellular AP endonuclease activity by promoting the association of APEX1 to XRCC1. Increases p53/TP53-mediated transcription-independent apoptosis by blocking nuclear translocation of cytoplasmic p53/TP53 and probably redirecting it to mitochondria. Deacetylates XRCC6/Ku70 at 'Lys-539' and 'Lys-542' causing it to sequester BAX away from mitochondria thereby inhibiting stress-induced apoptosis. Is involved in autophagy, presumably by deacetylating ATG5, ATG7 and MAP1LC3B/ATG8. Deacetylates AKT1 which leads to enhanced binding of AKT1 and PDK1 to PIP3 and promotes their activation. Proposed to play role in regulation of STK11/LBK1-dependent AMPK signaling pathways implicated in cellular senescence which seems to involve the regulation of the acetylation status of STK11/LBK1. Can deacetylate STK11/LBK1 and thereby increase its activity, cytoplasmic localization and association with STRAD; however, the relevance of such activity in normal cells is unclear. In endothelial cells is shown to inhibit STK11/LBK1 activity and to promote its degradation. Deacetylates SMAD7 at 'Lys-64' and 'Lys-70' thereby promoting its degradation. Deacetylates CIITA and augments its MHC class II transacivation and contributes to its stability. Deacteylates MECOM/EVI1. Isoform 2 is shown to deacetylate 'Lys-382' of p53/TP53, however with lower activity than isoform 1. In combination, the two isoforms exert an additive effect. Isoform 2 regulates p53/TP53 expression and cellular stress response and is in turn repressed by p53/TP53 presenting a SIRT1 isoform-dependent auto-regulatory loop. In case of HIV-1 infection, interacts with and deacetylates the viral Tat protein. The viral Tat protein inhibits SIRT1 deacetylation activity toward RELA/NF-kappa-B p65, thereby potentiates its transcriptional activity and SIRT1 is proposed to contribute to T-cell hyperactivation during infection. SirtT1 75 kDa fragment: catalytically inactive 75SirT1 may be involved in regulation of apoptosis. May be involved in protecting chondrocytes from apoptotic death by associating with cytochrome C and interfering with apoptosome assembly.